Pathway figure: Mechanisms for activation of the JAK-STAT signaling pathway
Paper: JAK/STAT as a Potential Therapeutic Target for Osteolytic Diseases. Mariely A. Godoi, et al. Int J Mol Sci. 2023 Jun;24(12). PMC10299676, F1
Candidate Homo sapiens genes, from OCR of the figure and alias matching: JAK1, JAK3, JAK2, TYK2

Caption: Potential mechanisms for activation of the JAK-STAT signaling pathway. Once the cytokines bind to their receptors with intracellular signaling via Janus kinase, it triggers an intracellular signal transducer that causes the autophosphorylation and phosphorylation of the cytoplasmic domain of cytokine receptors associated with JAKs (JAK1, JAK2, JAK3, and TYK2) and also triggers the phosphorylation of the STAT proteins. JAK-mediated STAT phosphorylation results in the phosphorylation and dimerization of STAT protein, nuclear translocation, and induction of transcription of inflammatory cytokines such as interleukins (IL)-1, IL-6, IL-15, tumor necrosis factor alpha (TNF-α), and interferons (IFN)
